AT4G07390, mannose-P-dolichol utilization defect 1 protein (Arabidopsis thaliana)
============================================================

Lipid-related gene in the LIPID MAPS Proteome Database (LMP010602). Gene ID 826170. UniProt Q8VY63.

Synonyms: F28D6.6; F28D6_6
Alternate names: mannose-P-dolichol utilization defect 1 protein
Reactome pathways: Asparagine N-linked glycosylation; Biosynthesis of the N-glycan precursor (dolichol lipid-linked oligosaccharide, LLO) and transfer to a nascent protein; Metabolism of proteins; Post-translational protein modification
GO process: transport (IEA)
GO component: integral component of membrane (IEA)
Domains: Mannose-P-dolichol utilization defect 1 protein; PQ-loop repeat